Cytoskeleton and Associated Proteins: Pleiotropic JNK Substrates and Regulators
Cytoskeleton and Associated Proteins: Pleiotropic JNK Substrates and Regulators. Béatrice Benoit, et al. Int J Mol Sci. 2021 Aug;22(16):8375. PMC8395060, F1

Relationship between the four main cytoskeletons and the JNK signaling pathway. JNK preferentially phosphorylates microtubule-associated and actin-binding proteins (MAPs, ABPs), as well as intermediate filament (IF) building blocks (black arrows). For IF-associated proteins (IFAPs) and septin-associated proteins (SeptAPs) only the ones also associating with MTs or F-actin filaments are known as putative substrates of JNK (dashed arrows). All the cytoskeletons can regulate the JNK signaling pathway (colored arrows).
